Possible Homo sapiens genes, matched automatically to the figure's text: PDK1, MTOR, DEPTOR, RICTOR, ELF4

Caption: The phosphoinositide 3-kinase (PI3K)/protein kinase B (Akt)/mammalian target of rapamycin (mTOR) pathway. Activation of P13K phosphorylates phosphatidylinositol 4,5-biphosphate (PIP2) to form phosphatidylinositol-3,4,5-triphosphate (PIP3). PIP3 prompts the activation of downstream processes such as AKT, which transmits signals to effectors including mTOR complexes to enhance cellular processes. mTORC1 is stimulated during cell activation, whereby T-cell receptor (TCR) stimulates the activation of P13K. mTORC1 includes catalytic subunits of mTOR such as regulatory-associated protein of mTOR (RAPTOR), mammalian lethal with sec-13 protein 8 (MLST8), proline-rich Akt-substrate 40 kDa (PRAS40), and DEP domain-containing mTOR-interacting protein (DEPTOR). mTORC2 comprises three proteins: RICTOR, MLST8, and SIN1. Activation of mTORC2 occurs through the phosphorylation of AKT, while mTORC1, when activated, phosphorylates effectors that are major regulators of protein translation including translation-regulating factors ribosomal S6 kinase-1 (S6K-1) and eukaryote translation initiation factor 4E binding protein-1 (4EBP1) to enhance protein synthesis.
Paper: mTOR Links Tumor Immunity and Bone Metabolism: What are the Clinical Implications?. Azzurra Irelli, et al. Int J Mol Sci. 2019 Dec;20(23):5841. PMC6928935, F1
Pathway figure: The phosphoinositide 3-kinase (PI3K)/protein kinase B (Akt)/mammalian target of rapamycin (mTOR) pathway
